# ICD-11 International Classification of Diseases (part 18 of 21)
KEGG BRITE hierarchy br08411

23 External causes of morbidity or mortality:
    PB56 Unintentional exposure to physical overexertion
    PB57 Unintentional lack of food
    PB58 Unintentional lack of water
    PB59 Unintentional other specified privation
    PB5A Unintentional abandonment
    PB5B Unintentional neglect
  PB6Y Other unintentional cause of morbidity or mortality
  PB6Z Unspecified unintentional cause of morbidity or mortality
Intentional self-harm
  Intentional self-harm by transport injury event
    PB80 Intentional self-harm by land transport road traffic injury event
    PB81 Intentional self-harm by land transport off-road nontraffic injury event
    PB82 Intentional self-harm by land transport injury event unknown whether traffic or nontraffic
    PB83 Intentional self-harm by railway transport injury event
    Intentional self-harm by water transport injury event
      PB90 Intentional self-harm by water transport injury event with water vessel damaged, disabled or destroyed
      PB91 Intentional self-harm by water transport injury event with water vessel not damaged, disabled or destroyed
        PB91.0 Intentional self-harm by water transport injury event with water vessel not damaged, disabled or destroyed causing submersion or drowning
        PB91.1 Intentional self-harm by water transport injury event with water vessel not damaged, disabled or destroyed causing other injury
        PB91.Z Intentional self-harm by water transport injury event with water vessel not damaged, disabled or destroyed, unspecified
      PB9Z Intentional self-harm by water transport injury event with damage to water vessel unspecified
    Intentional self-harm by air or space transport injury event
      PC00 Intentional self-harm by air or space transport injury event with aircraft or spacecraft damaged, disabled or destroyed
      PC01 Intentional self-harm by air or space transport injury event with aircraft or spacecraft not damaged, disabled or destroyed
      PC0Z Intentional self-harm by air or space transport injury event with damage to aircraft or spacecraft unspecified
    PC2Y Intentional self-harm by other specified transport injury event
    PC2Z Intentional self-harm by transport injury event, unspecified
  Intentional self-harm by fall or jump
    PC30 Intentional self-harm by fall or jump on same level or from less than 1 metre
    PC31 Intentional self-harm by fall or jump from a height of 1 metre or more
    PC3Y Other specified intentional self-harm by fall or jump
    PC3Z Intentional self-harm by fall or jump, unspecified
  Intentional self-harm by contact with person, animal or plant
    PC40 Intentional self-harm by being struck, kicked, or bumped by person
    PC41 Intentional self-harm by being struck, kicked, or bumped by animal
    PC42 Intentional self-harm by being stepped on or crushed by person
    PC43 Intentional self-harm by being stepped on or crushed by animal
    PC44 Intentional self-harm by being bitten by animal
    PC45 Intentional self-harm by being scratched or clawed by person
    PC46 Intentional self-harm by being scratched or clawed by animal
    PC47 Intentional self-harm by being stung or envenomated by animal
    PC48 Intentional self-harm by contact with plant
    PC4Y Other specified type of intentional self-harm by contact with person, animal or plant
    PC4Z Intentional self-harm by contact with person, animal or plant, type unspecified
  Intentional self-harm by exposure to object, not elsewhere classified
    PC50 Intentional self-harm by being struck by projectile from firearm
      PC50.0 Intentional self-harm by projectile from handgun
      PC50.1 Intentional self-harm by projectile from rifle, shotgun or larger firearm
      PC50.Y Other specified intentional self-harm by being struck by projectile from firearm
      PC50.Z Intentional self-harm by being struck by projectile from firearm, unspecified
    PC51 Intentional self-harm by being struck by moving object, not elsewhere classified
    PC52 Intentional self-harm by striking against stationary object
    PC53 Intentional self-harm by being cut or pierced by sharp object
      PC53.0 Intentional self-harm by being cut or pierced by knife, sword or dagger
      PC53.1 Intentional self-harm by being cut or pierced by sharp glass
      PC53.Y Other specified intentional self-harm by being cut or pierced by sharp object
      PC53.Z Intentional self-harm by being cut or pierced by sharp object, unspecified
    PC54 Intentional self-harm by being struck by blunt object
    PC55 Intentional self-harm by being caught, crushed, jammed or pinched between objects
    PC5Y Intentional self harm by contact with other specified type of weapon
    PC5Z Intentional self harm by contact with weapon, type unspecified
  Intentional self-harm by immersion, submersion or falling into water
    PC60 Intentional self-harm by drowning or submersion while in body of water
    PC61 Intentional self-harm by drowning or submersion following fall into body of water
    PC62 Intentional self-harm by injury other than drowning while in body of water
    PC63 Intentional self-harm by injury other than drowning following fall into body of water
    PC6Z Intentional self-harm by immersion, submersion or falling into water, unspecified
  Intentional self-harm by threat to breathing
    PC70 Intentional self-harm by threat to breathing by suffocation from object covering mouth or nose
    PC71 Intentional self-harm by threat to breathing by hanging
    PC72 Intentional self-harm by threat to breathing by strangulation
    PC73 Intentional self-harm by threat to breathing by external compression of airways or chest
    PC74 Intentional self-harm by inhalation or ingestion of gastric contents
    PC75 Intentional self-harm by threat to breathing by inhalation or ingestion of liquids
    PC76 Intentional self-harm by threat to breathing by inhalation or ingestion of food
    PC77 Intentional self-harm by threat to breathing by inhalation or ingestion of other objects or materials
    PC78 Intentional self-harm by threat to breathing from low oxygen environment
    PC7Y Other specified intentional self-harm by threat to breathing
    PC7Z Intentional self-harm by threat to breathing, unspecified
  Intentional self-harm by exposure to thermal mechanism
    PC80 Intentional self-harm by exposure to controlled fire
    PC81 Intentional self-harm by exposure to uncontrolled fire
    PC82 Intentional self-harm by exposure to ignition or melting of material
    PC83 Intentional self-harm by contact with hot object or liquid
    PC84 Intentional self-harm by exposure to steam, hot vapour, air or gases
    PC85 Intentional self-harm by exposure to excessive heat
    PC86 Intentional self-harm by exposure to excessive cold
    PC8Y Intentional self-harm by exposure to other specified thermal mechanism
    PC8Z Intentional self-harm by exposure to unspecified thermal mechanism
  Intentional self-harm by exposure to or harmful effects of substances
    Intentional self-harm by exposure to or harmful effects of drugs, medicaments or biological substances
      PC90 Intentional self-harm by exposure to or harmful effects of opioids or related analgesics
      PC91 Intentional self-harm by exposure to or harmful effects of sedative hypnotic drugs or other CNS depressants
      PC92 Intentional self-harm by exposure to or harmful effects of psychostimulants
      PC93 Intentional self-harm by exposure to or harmful effects of cannabinoids or hallucinogens
      PC94 Intentional self-harm by exposure to or harmful effects of analgesics, antipyretics or nonsteroidal anti-inflammatory drugs
      PC95 Intentional self-harm by exposure to or harmful effects of antidepressants
      PC96 Intentional self-harm by exposure to or harmful effects of antipsychotics
      PC97 Intentional self-harm by exposure to or harmful effects of antiepileptics or antiparkinsonism drugs
      PC98 Intentional self-harm by exposure to other or unspecified drug, medicament or biological substance
      PC99 Intentional self-harm by exposure to or harmful effects of multiple drugs, medicaments or biological substances
    Intentional self-harm by exposure to or harmful effects of substances chiefly nonmedicinal as to source
      PD00 Intentional self-harm by exposure to or harmful effects of alcohols
      PD01 Intentional self-harm by exposure to or harmful effects of organic solvents
      PD02 Intentional self-harm by exposure to or harmful effects of carbon monoxide
      PD03 Intentional self-harm by exposure to or harmful effects of pesticides
      PD04 Intentional self-harm by exposure to or harmful effects of corrosive substances
      PD05 Intentional self-harm by exposure to or harmful effects of other or unspecified substances chiefly nonmedicinal as to source
  Intentional self-harm by exposure to other mechanism
    PD20 Intentional self-harm by foreign body in orifice
    PD21 Intentional self-harm by exposure to electric current
    PD22 Intentional self-harm by exposure to sunlight
    PD23 Intentional self-harm by exposure to radiation
    PD24 Intentional self-harm by exposure to high or low air pressure or changes in air pressure
    PD25 Intentional self-harm by explosion or rupture of pressurised materials or object
    PD26 Intentional self-harm by physical overexertion
    PD27 Intentional self-harm by lack of food
    PD28 Intentional self-harm by lack of water
    PD29 Intentional self-harm by other specified privation
  PD3Y Other specified intentional self-harm
  PD3Z Intentional self-harm, unspecified
Assault
  Assault by transport events
    PD50 Assault by land transport road traffic injury event
    PD51 Assault by land transport off-road nontraffic injury event
    PD52 Assault by land transport injury event unknown whether road traffic or off-road nontraffic
    PD53 Assault by railway transport injury event
    Assault by water transport injury event
      PD60 Assault by water transport injury event with water vessel damaged, disabled or destroyed
        PD60.0 Assault by water transport injury event with water vessel damaged, disabled or destroyed, causing submersion or drowning
        PD60.1 Assault by water transport injury event with water vessel damaged, disabled or destroyed, causing other injury
        PD60.Z Assault by water transport injury event with water vessel damaged, disabled or destroyed, causing unspecified injury
      PD61 Assault by water transport injury event with water vessel not damaged, disabled or destroyed
        PD61.0 Assault by water transport injury event with water vessel not damaged, disabled or destroyed, causing submersion or drowning
        PD61.1 Assault by water transport injury event with water vessel not damaged, disabled or destroyed, causing other injury
        PD61.Y Assault by water transport injury event with water vessel not damaged, disabled or destroyed, causing unspecified injury
        PD61.Z Assault by water transport injury event with water vessel not damaged, disabled or destroyed, unspecified
      PD6Z Assault by water transport injury event with damage to water vessel unspecified
    Assault by air or space transport injury event
      PD70 Assault by air or space transport injury event with aircraft or spacecraft damaged, disabled or destroyed
      PD71 Assault by air or space transport injury event with aircraft or spacecraft not damaged, disabled or destroyed
      PD7Z Assault by air or space transport injury event with damage to aircraft or spacecraft unspecified
    PD9Y Other specified assault by transport injury event
    PD9Z Assault by transport injury event, unspecified
  Assault by causing a fall or jump
    PE00 Assault by causing a fall or jump on same level or from less than 1 metre
    PE01 Assault by causing a fall or jump from a height of 1 metre or more
    PE0Z Assault by causing a fall or jump from unspecified height
  Assault by contact with person, animal or plant
    PE10 Assault by being struck, kicked or bumped by person
    PE11 Assault by being struck, kicked or bumped by animal
    PE12 Assault by being crushed or stepped on by person
    PE13 Assault by being crushed or stepped on by animal
    PE14 Assault by being bitten by person
    PE15 Assault by being bitten by animal
    PE16 Assault by being scratched or clawed by person
    PE17 Assault by being scratched or clawed by animal
    PE18 Assault by being stung or envenomated by animal
    PE19 Assault by contact with plant
    PE1Y Other specified type of assault by contact with person, animal or plant
    PE1Z Assault by contact with person, animal or plant, type unspecified
  Assault by exposure to object not elsewhere classified
    PE20 Assault by projectile from firearm
      PE20.0 Assault by projectile from handgun
      PE20.1 Assault by projectile from rifle, shotgun or larger firearm
      PE20.Y Assault by being struck by projectile from other specified firearm
      PE20.Z Assault by being struck by projectile from unspecified firearm
    PE21 Assault by being struck by moving object, not elsewhere classified
    PE22 Assault by striking against stationary object
    Assault by being cut or pierced by sharp object
      PE30 Assault by being cut or pierced by knife, sword, or dagger
      PE31 Assault by being cut or pierced by sharp glass
      PE3Z Assault by being cut or pierced by other or unspecified sharp object
    PE40 Assault by being struck by blunt object
    PE41 Assault by being caught, crushed, jammed or pinched between objects
    PE4Y Assault by contact with other specified object, not elsewhere classified
    PE4Z Assault by exposure to unspecified object, not elsewhere classified
  Assault by immersion, submersion or falling into water
    PE50 Assault by drowning or submersion, while in body of water
    PE51 Assault by drowning or submersion following fall into body of water
    PE52 Assault by injury other than drowning while in body of water
    PE53 Assault by injury other than drowning following fall into body of water
    PE5Y Other specified assault by immersion, submersion or falling into water
    PE5Z Assault by immersion, submersion or falling into water, unspecified
  Assault by threat to breathing
    PE60 Assault by threat to breathing, suffocation from object covering mouth or nose
    PE61 Assault by threat to breathing by hanging
    PE62 Assault by threat to breathing by strangulation
    PE63 Assault by threat to breathing by external compression of airways or chest
    PE64 Assault by threat to breathing by inhalation or ingestion of liquids
    PE65 Assault by threat to breathing by inhalation or ingestion of food
    PE66 Assault by threat to breathing by inhalation or ingestion of other objects or materials
    PE67 Assault by threat to breathing by low oxygen environment
    PE6Y Other specified assault by threat to breathing
    PE6Z Assault by threat to breathing, unspecified
  Assault by exposure to thermal mechanism
    PE70 Assault by exposure to uncontrolled fire
    PE71 Assault by exposure to controlled fire
    PE72 Assault by exposure to ignition or melting of materials
    PE73 Assault by contact with hot object or liquid
    PE74 Assault by contact with steam, hot vapour, air or gases
    PE75 Assault by exposure to excessive heat
    PE76 Assault by exposure to excessive cold
    PE7Y Assault by exposure to other specified thermal mechanism
    PE7Z Assault by exposure to unspecified thermal mechanism
  Assault by exposure to or harmful effects of substances
    Assault by exposure to or harmful effects of drugs, medicaments or biological substances
      PE80 Assault by exposure to or harmful effects of opioids or related analgesics
      PE81 Assault by exposure to or harmful effects of sedative, hypnotic drugs or other CNS depressants
      PE82 Assault by exposure to or harmful effects of psychostimulants
      PE83 Assault by exposure to or harmful effects of cannabinoids or hallucinogens
      PE84 Assault by exposure to or harmful effects of analgesics, antipyretics or nonsteroidal anti-inflammatory drugs
      PE85 Assault by exposure to or harmful effects of antidepressants
      PE86 Assault by exposure to or harmful effects of antipsychotics
      PE87 Assault by exposure to or harmful effects of antiepileptics or antiparkinsonism drugs
      PE88 Assault by exposure to or harmful effects of other or unspecified drug, medicament or biological substance
      PE89 Assault by exposure to or harmful effects of multiple drugs, medicaments or biological substances
      PE8Y Other specified assault by exposure to or harmful effects of drugs, medicaments or biological substances
      PE8Z Assault by exposure to or harmful effects of drugs, medicaments or biological substances, unspecified
    Assault by exposure to or harmful effects of substances chiefly nonmedicinal as to source
      PE90 Assault by exposure to or harmful effects of alcohols
      PE91 Assault by exposure to or harmful effects of organic solvents
      PE92 Assault by exposure to or harmful effects of carbon monoxide
      PE93 Assault by exposure to or harmful effects of pesticides
      PE94 Assault by exposure to or harmful effects of corrosive substances
      PE95 Assault by exposure to or harmful effects of other or unspecified substances chiefly nonmedicinal as to source
  Assault by exposure to other mechanism
    PF10 Assault by foreign body in orifice or eye
    PF11 Assault by exposure to electric current
    PF12 Assault by exposure to sunlight
    PF13 Assault by exposure to radiation
    PF14 Assault by exposure to high or low air pressure or changes in air pressure
    PF15 Assault by exposure to explosion
      PF15.0 Assault by exposure to chemical explosion
      PF15.1 Assault by explosion or rupture of materials or object
      PF15.Y Other specified assault by exposure to explosion
      PF15.Z Assault by exposure to explosion, unspecified
    PF16 Assault by physical overexertion
    PF17 Assault by lack of food
    PF18 Assault by lack of water
    PF19 Assault by other specified privation
    PF1A Assault by abandonment
    PF1B Assault by neglect
  PF2Y Other specified assault
  PF2Z Assault, unspecified
Undetermined intent
  Transport injury event of undetermined intent
    Land transport road traffic injury event of undetermined intent
      PF40 Land transport traffic injury event of undetermined intent injuring a pedestrian
      PF41 Land transport traffic injury event of undetermined intent injuring the user of a pedestrian conveyance
      PF42 Land transport traffic injury event of undetermined intent injuring a pedal cyclist
      PF43 Land transport traffic injury event of undetermined intent injuring a motor cyclist
      PF44 Land transport traffic injury event of undetermined intent injuring a car occupant
      PF45 Land transport traffic injury event of undetermined intent injuring a bus or coach occupant
      PF46 Land transport traffic injury event of undetermined intent injuring an occupant of light goods vehicle
      PF47 Land transport traffic injury event of undetermined intent injuring an occupant of heavy goods vehicle
      PF48 Land transport traffic injury event of undetermined intent injuring an occupant of a streetcar or tram
      PF49 Land transport traffic injury event of undetermined intent injuring an occupant of a low powered passenger vehicle
      PF4A Land transport traffic injury event of undetermined intent injuring a user of a special vehicle mainly used in agriculture
      PF4B Land transport traffic injury event of undetermined intent injuring a user of a special vehicle mainly used on industrial premises
      PF4C Land transport traffic injury event of undetermined intent injuring a user of a special construction vehicle
      PF4D Land transport traffic injury event of undetermined intent injuring a user of an all-terrain vehicle
      PF4E Land transport traffic injury event of undetermined intent injuring a rider of an animal
      PF4F Land transport traffic injury event of undetermined intent injuring an occupant of an animal-drawn vehicle
      PF4Y Land transport traffic injury event of undetermined intent injuring a user of other specified land transport
      PF4Z Land transport traffic injury event of undetermined intent injuring a user of unknown or unspecified land transport
    Land transport off-road nontraffic injury event of undetermined intent
      PF50 Land transport nontraffic injury event of undetermined intent injuring a pedestrian
      PF51 Land transport nontraffic injury event of undetermined intent injuring the user of a pedestrian conveyance
      PF52 Land transport nontraffic injury event of undetermined intent injuring a pedal cyclist
      PF53 Land transport nontraffic injury event of undetermined intent injuring a motor cyclist
      PF54 Land transport nontraffic injury event of undetermined intent injuring a car occupant
      PF55 Land transport nontraffic injury event of undetermined intent injuring a bus or coach occupant
      PF56 Land transport nontraffic injury event of undetermined intent injuring an occupant of light goods vehicle
      PF57 Land transport nontraffic injury event of undetermined intent injuring an occupant of heavy goods vehicle
      PF58 Land transport nontraffic injury event of undetermined intent injuring an occupant of a streetcar or tram
      PF59 Land transport nontraffic injury event of undetermined intent injuring an occupant of a low powered passenger vehicle
      PF5A Land transport nontraffic injury event of undetermined intent injuring a user of a special vehicle mainly used in agriculture
      PF5B Land transport nontraffic injury event of undetermined intent injuring a user of a special vehicle mainly used on industrial premises
      PF5C Land transport nontraffic injury event of undetermined intent injuring a user of a special construction vehicle
      PF5D Land transport nontraffic injury event of undetermined intent injuring a user of an all-terrain vehicle
      PF5E Land transport nontraffic injury event of undetermined intent injuring a rider of an animal
      PF5F Land transport nontraffic injury event of undetermined intent injuring an occupant of an animal-drawn vehicle
      PF5Y Land transport nontraffic injury event of undetermined intent injuring a user of other specified land transport
      PF5Z Land transport nontraffic injury event of undetermined intent injuring a user of unknown or unspecified land transport
    Land transport injury event of undetermined intent, unknown whether road traffic or off-road nontraffic
      PF60 Land transport injury event of undetermined intent, unknown whether road traffic or off-road nontraffic injuring a pedestrian
      PF61 Land transport injury event of undetermined intent, unknown whether road traffic or off-road nontraffic injuring the user of a pedestrian conveyance
      PF62 Land transport injury event of undetermined intent, unknown whether road traffic or off-road nontraffic injuring a pedal cyclist
      PF63 Land transport injury event of undetermined intent, unknown whether road traffic or off-road nontraffic injuring a motor cyclist
      PF64 Land transport injury event of undetermined intent, unknown whether road traffic or off-road nontraffic injuring a car occupant
      PF65 Land transport injury event of undetermined intent, unknown whether road traffic or off-road nontraffic injuring a bus or coach occupant
      PF66 Land transport injury event of undetermined intent, unknown whether road traffic or off-road nontraffic injuring an occupant of light goods vehicle
      PF67 Land transport injury event of undetermined intent, unknown whether road traffic or off-road nontraffic injuring an occupant of heavy goods vehicle
      PF68 Land transport injury event of undetermined intent, unknown whether road traffic or off-road nontraffic injuring an occupant of a streetcar or tram
      PF69 Land transport injury event of undetermined intent, unknown whether road traffic or off-road nontraffic injuring an occupant of a low powered passenger vehicle
      PF6A Land transport injury event of undetermined intent, unknown whether road traffic or off-road nontraffic injuring a user of a special vehicle mainly used in agriculture
      PF6B Land transport injury event of undetermined intent, unknown whether road traffic or off-road nontraffic injuring a user of a special vehicle mainly used on industrial premises
      PF6C Land transport injury event of undetermined intent, unknown whether road traffic or off-road nontraffic injuring a user of a special construction vehicle
      PF6D Land transport injury event of undetermined intent, unknown whether road traffic or off-road nontraffic injuring a user of an all-terrain vehicle
      PF6E Land transport injury event of undetermined intent, unknown whether road traffic or off-road nontraffic injuring a rider of an animal
      PF6F Land transport injury event of undetermined intent, unknown whether road traffic or off-road nontraffic injuring an occupant of an animal-drawn vehicle
      PF6Y Land transport injury event of undetermined intent, unknown whether road traffic or off-road nontraffic injuring a user of an other specified vehicle
      PF6Z Land transport injury event of undetermined intent, unknown whether road traffic or off-road nontraffic injuring a user of an unknown or unspecified vehicle
    Railway transport injury event of undetermined intent
      PF70 Railway transport injury event of undetermined intent with collision or derailment
      PF71 Railway transport injury event of undetermined intent without collision or derailment
      PF7Z Railway transport injury event of undetermined intent of unspecified type
    Water transport injury event of undetermined intent
      Water transport injury event of undetermined intent with water vessel damaged, disabled or destroyed
        PF80 Water transport injury event of undetermined intent with water vessel damaged, disabled or destroyed causing submersion or drowning
        PF8Y Water transport injury event of undetermined intent with water vessel damaged, disabled or destroyed causing other injury
        PF8Z Water transport injury event of undetermined intent with water vessel damaged, disabled or destroyed causing unspecified injury
      Water transport injury event of undetermined intent with water vessel not damaged, disabled or destroyed
        PF90 Water transport injury event of undetermined intent with water vessel not damaged, disabled or destroyed causing submersion or drowning
        PF9Y Water transport injury event of undetermined intent with water vessel not damaged, disabled or destroyed causing other injury
        PF9Z Water transport injury event of undetermined intent with water vessel not damaged, disabled or destroyed causing unspecified injury
      PG1Z Water transport injury event of undetermined intent, damage to water vessel unspecified
    Air or space transport injury event of undetermined intent
      PG20 Air or space transport injury event of undetermined intent with aircraft or spacecraft damaged, disabled or destroyed
      PG21 Air or space transport injury event of undetermined intent with aircraft or spacecraft not damaged, disabled or destroyed
      PG2Z Air or space transport event injury of undetermined intent, damage to aircraft or spacecraft unspecified
    PG4Y Other specified transport injury event of undetermined intent
    PG4Z Unspecified transport injury event of undetermined intent
  Fall or jump with undetermined intent
    PG50 Fall or jump of undetermined intent on the same level or from less than 1 metre
    PG51 Fall or jump of undetermined intent from a height of 1 metre or more
    PG5Z Fall or jump of undetermined intent, height unspecified
  Contact with person, animal or plant with undetermined intent
    PG60 Struck, kicked, or bumped with undetermined intent by person
    PG61 Struck, kicked, or bumped with undetermined intent by animal
    PG62 Stepped on or crushed with undetermined intent by person
    PG63 Stepped on or crushed with undetermined intent by animal
    PG64 Bitten with undetermined intent by person
    PG65 Bitten with undetermined intent by animal
    PG66 Scratched or clawed with undetermined intent by person
    PG67 Scratched or clawed with undetermined intent by animal
    PG68 Stung or envenomated with undetermined intent by animal
    PG69 Contact with plant of undetermined intent
    PG6Y Other specified type of contact with person, animal or plant of undetermined intent
    PG6Z Unspecified type of contact with person, animal or plant of undetermined intent
  Contact with object, not elsewhere classified with undetermined intent
    Struck by projectile from firearm of undetermined intent
      PG70 Struck by projectile from handgun of undetermined intent
      PG71 Struck by projectile from rifle, shotgun or larger firearm of undetermined intent
      PG7Y Struck by projectile from other specified firearm with undetermined intent
      PG7Z Struck by projectile from unspecified firearm with undetermined intent
    PG80 Struck by moving object, not elsewhere classified of undetermined intent
    PG81 Striking against stationary object of undetermined intent
    Cut or pierced by sharp object of undetermined intent
      PG90 Cut or pierced by knife, sword or dagger of undetermined intent
      PG91 Cut or pierced by sharp glass of undetermined intent
      PG9Z Cut or pierced by other or unspecified sharp object, undetermined intent
    PH00 Struck by blunt object with undetermined intent
    PH01 Caught, crushed, jammed or pinched between objects with undetermined intent
    PH0Y Contact with other specified object, not elsewhere classified with undetermined intent
    PH0Z Exposure to unspecified object, not elsewhere classified, undetermined intent
  Immersion, submersion or falling into water with undetermined intent
    PH10 Drowning or submersion while in body of water with undetermined intent
    PH11 Drowning or submersion following fall into body of water with undetermined intent
    PH12 Injury other than drowning while in body of water with undetermined intent
    PH13 Injury other than drowning following fall into body of water with undetermined intent
    PH1Z Immersion, submersion or falling into water with undetermined intent, unspecified
  Threat to breathing with undetermined intent
    PH20 Threat to breathing by suffocation from object covering mouth or nose with undetermined intent
    PH21 Threat to breathing by hanging with undetermined intent
    PH22 Threat to breathing by strangulation with undetermined intent
    PH23 Threat to breathing by external compression of airways or chest with undetermined intent
    PH24 Threat to breathing by inhalation or ingestion of liquids with undetermined intent
    PH25 Threat to breathing by inhalation or ingestion of food with undetermined intent
    PH26 Threat to breathing by inhalation or ingestion of other objects or materials with undetermined intent
    PH27 Threat to breathing by low oxygen environment with undetermined intent
    PH2Y Other specified threat to breathing with undetermined intent
    PH2Z Threat to breathing with undetermined intent, unspecified
  Exposure to thermal mechanism with undetermined intent
    PH30 Exposure to uncontrolled fire with undetermined intent
    PH31 Exposure to controlled fire with undetermined intent
    PH32 Exposure to ignition or melting of materials with undetermined intent
    PH33 Contact with hot object or liquid with undetermined intent
    PH34 Contact with steam, hot vapour, air or gases with undetermined intent
    PH35 Exposure to excessive heat with undetermined intent
    PH36 Exposure to excessive cold with undetermined intent
    PH3Y Exposure to other specified thermal mechanism with undetermined intent
    PH3Z Exposure to unspecified thermal mechanism with undetermined intent
  Exposure to or harmful effects of substances, undetermined intent
    Exposure to or harmful effects of undetermined intent of drugs, medicaments or biological substances
      PH40 Exposure to or harmful effects of undetermined intent of opioids or related analgesics
      PH41 Exposure to or harmful effects of undetermined intent of sedative hypnotic drugs or other CNS depressants
      PH42 Exposure to or harmful effects of undetermined intent of psychostimulants
      PH43 Exposure to or harmful effects of undetermined intent of cannabinoids or hallucinogens
      PH44 Exposure to or harmful effects of undetermined intent of analgesics, antipyretics or nonsteroidal anti-inflammatory drugs
      PH45 Exposure to or harmful effects of undetermined intent of antidepressants
      PH46 Exposure to or harmful effects of undetermined intent of antipsychotics
      PH47 Exposure to or harmful effects of undetermined intent of antiepileptics or antiparkinsonism drugs
        PH47.0 Exposure to or harmful effects of undetermined intent of mixed antiepileptics, not elsewhere classified
        PH47.Z Exposure to or harmful effects of undetermined intent of antiepileptics or antiparkinsonism drugs, unspecified
      PH48 Exposure to or harmful effects of undetermined intent of other or unspecified drugs, medicaments or biological substances
      PH49 Exposure to or harmful effects of undetermined intent of multiple drugs, medicaments or biological substances
    Exposure to or harmful effects of undetermined intent of substances chiefly nonmedicinal as to source
      PH50 Exposure to or harmful effects of undetermined intent of alcohols
      PH51 Exposure to or harmful effects of undetermined intent of organic solvents
      PH52 Exposure to or harmful effects of undetermined intent of carbon monoxide
      PH53 Exposure to or harmful effects of undetermined intent of pesticides
      PH54 Exposure to or harmful effects of undetermined intent of corrosive substances
      PH55 Exposure to or harmful effects of undetermined intent of halogen derivatives of aliphatic or aromatic hydrocarbons
      PH56 Exposure to or harmful effects of undetermined intent of other or unspecified substances chiefly nonmedicinal as to source
  Exposure to other mechanism with undetermined intent
    PH70 Exposure to foreign body in orifice or eye with undetermined intent
    PH71 Exposure to electric current with undetermined intent
    PH72 Exposure to sunlight with undetermined intent
    PH73 Exposure to radiation with undetermined intent
    PH74 Exposure to high or low air pressure or changes in air pressure with undetermined intent
    PH75 Exposure to explosion with undetermined intent
      PH75.0 Exposure to chemical explosion with undetermined intent
      PH75.1 Exposure to explosion or rupture of pressurised materials or object with undetermined intent
      PH75.Y Other specified exposure to explosion with undetermined intent
      PH75.Z Exposure to explosion with undetermined intent, unspecified
    PH76 Physical overexertion with undetermined intent
    PH77 Lack of food with undetermined intent
    PH78 Lack of water with undetermined intent
    PH79 Other specified privation with undetermined intent
    PH7A Abandonment with undetermined intent
    PH7B Neglect with undetermined intent
  PH8Y Other specified injury event of undetermined intent
  PH8Z Unspecified injury event of undetermined intent
Exposure to extreme forces of nature
  PJ00 Victim of lightning
  PJ01 Victim of earthquake
  PJ03 Victim of tsunami
  PJ04 Victim of volcanic eruption
  PJ05 Victim of avalanche, landslide or other earth movements
  PJ06 Victim of cataclysmic storm
  PJ07 Victim of flood
  PJ0Y Exposure to other specified forces of nature
  PJ0Z Exposure to unspecified forces of nature
Maltreatment
  PJ20 Physical maltreatment
  PJ21 Sexual maltreatment
  PJ22 Psychological maltreatment
  PJ2Y Other specified maltreatment
  PJ2Z Maltreatment, unspecified
Legal intervention
  PJ40 Legal intervention involving projectile from firearm
  PJ41 Legal intervention involving other projectile
  PJ42 Legal intervention involving blunt object
  PJ43 Legal intervention involving sharp object
  PJ44 Legal intervention involving electric weapon
  PJ45 Legal intervention involving explosive
  PJ46 Legal intervention involving gas
  PJ47 Legal intervention involving application of physical force
  PJ4Y Legal intervention involving other means
  PJ4Z Legal intervention involving unspecified means
Armed conflict
  Explosion of marine weapons during armed conflict
    PJ60 Explosion of depth-charge or marine mine during armed conflict
    PJ61 Explosion of torpedo during armed conflict
    PJ62 Explosion of sea-based artillery shell during armed conflict
    PJ6Y Explosion of other marine weapons during armed conflict
    PJ6Z Explosion of unspecified marine weapon
  Attack on or destruction of aircraft during armed conflict
    PJ70 Attack on or destruction of aircraft during armed conflict due to enemy fire or explosives
    PJ71 Attack on or destruction of aircraft during armed conflict due to collision with other aircraft
    PJ7Y Other destruction of aircraft during armed conflict
    PJ7Z Unspecified destruction of aircraft during armed conflict
  Other explosions or fragments during armed conflict
    PJ80 Explosion of missile during armed conflict
    PJ81 Explosion of aerial bomb during armed conflict
    PJ82 Explosion of munitions or weapons during armed conflict
    PJ83 Explosion of improvised explosive device during armed conflict
    PJ8Y Other explosion or fragments during armed conflict
    PJ8Z Unspecified explosion or fragments during armed conflict
  Fires, conflagrations or hot substances during armed conflict
    PJ90 Use of gasoline bomb during armed conflict
    PJ91 Use of flamethrower during armed conflict
    PJ92 Use of incendiary bullets during armed conflict
    PJ9Y Other specified fires, conflagrations or hot substances during armed conflict
    PJ9Z Unspecified fire, conflagration or hot substance during armed conflict
  Firearm discharge or other forms of conventional warfare during armed conflict
    PK00 Use of rubber bullets during armed conflict
    PK01 Use of firearm pellets during armed conflict
    PK02 Other firearms discharge during armed conflict
    PK03 Other weapons use during armed conflict
    PK04 Unarmed combat during armed conflict
    PK0Y Other specified forms of conventional weapons use during armed conflict
    PK0Z Unspecified forms of conventional weapons use during armed conflict
  Use of nuclear weapons during armed conflict
    PK10 Thermal or blast effects of nuclear weapon during armed conflict
    PK11 Nuclear radiation effects of nuclear weapon during armed conflict
    PK1Y Other specified effect of nuclear weapon during armed conflict
    PK1Z Unspecified effect of nuclear weapon during armed conflict
  Use of biological weapons during armed conflict
    PK20 Use of weaponised micro-organisms during armed conflict
    PK2Y Use of other specified biological weapons during armed conflict
    PK2Z Use of unspecified biological weapons during armed conflict
  Chemical weapons or other forms of unconventional warfare during armed conflict
    PK30 Use of chemical weapons during armed conflict
    PK31 Use of lasers or other energetic beams or fields during armed conflict
    PK32 Use of electric weapons during armed conflict
    PK33 Use of autonomous or semi-autonomous machines as weapons during armed conflict
    PK3Y Other specified forms of unconventional warfare during armed conflict
    PK3Z Unspecified forms of unconventional warfare during armed conflict
  Harmful event occurring after cessation of armed conflict
    PK40 Explosion of mine after cessation of armed conflict
    PK41 Explosion of bomb after cessation of armed conflict
    PK4Z Unspecified harmful event occurring after cessation of armed conflict
  PK6Y Other specified armed conflict
  PK6Z Unspecified armed conflict
Causes of healthcare related harm or injury
  Surgical or other medical procedures associated with injury or harm in diagnostic or therapeutic use
    PK80 Medical or surgical procedure associated with injury or harm in therapeutic use
      PK80.0 Neurological procedure associated with injury or harm in therapeutic use
        PK80.00 Neurological procedure associated with injury or harm, open approach
        PK80.01 Neurological procedure associated with injury or harm, percutaneous approach
        PK80.02 Neurological procedure associated with injury or harm, endoscopic approach
        PK80.0Y Neurological procedure associated with injury or harm, other specified approach
        PK80.0Z Neurological procedure associated with injury or harm, unspecified approach
      PK80.1 Cardiac procedure associated with injury or harm in therapeutic use
        PK80.10 Cardiac procedure for repair of congenital anomaly associated with injury or harm, open approach
        PK80.11 Cardiac procedure for repair of congenital anomaly associated with injury or harm, percutaneous approach
        PK80.12 Cardiac procedure for repair of congenital anomaly associated with injury or harm, endoscopic approach
        PK80.13 Cardiac procedure for repair of congenital anomaly associated with injury or harm, unspecified approach
        PK80.14 Other cardiac procedure associated with injury or harm, open approach
        PK80.15 Other cardiac procedure associated with injury or harm, percutaneous approach
        PK80.16 Other cardiac procedure associated with injury or harm, endoscopic approach
        PK80.17 Other cardiac procedure associated with injury or harm, unspecified approach
        PK80.1Y Unspecified type of cardiac procedure associated with injury or harm in therapeutic use, other specified approach
        PK80.1Z Unspecified type of cardiac procedure associated with injury or harm in therapeutic use, unspecified approach
      PK80.2 Thoracic procedure associated with injury or harm in therapeutic use
        PK80.20 Thoracic procedure associated with injury or harm, open approach
        PK80.21 Thoracic procedure associated with injury or harm, percutaneous approach
        PK80.22 Thoracic procedure associated with injury or harm, endoscopic approach
        PK80.2Y Thoracic procedure associated with injury or harm, other specified approach
        PK80.2Z Thoracic procedure associated with injury or harm, unspecified approach
      PK80.3 Gastrointestinal, abdominal, or abdominal wall procedure associated with injury or harm in therapeutic use
        PK80.30 Gastrointestinal, abdominal, or abdominal wall procedure associated with injury or harm, open approach
        PK80.31 Gastrointestinal, abdominal, or abdominal wall procedure associated with injury or harm, percutaneous approach
        PK80.32 Gastrointestinal, abdominal, or abdominal wall procedure associated with injury or harm, per orifice endoscopic approach
        PK80.33 Gastrointestinal, abdominal, or abdominal wall procedure associated with injury or harm, percutaneous endoscopic approach
        PK80.3Y Gastrointestinal, abdominal, or abdominal wall procedure associated with injury or harm in therapeutic use, other specified approach
        PK80.3Z Gastrointestinal, abdominal, or abdominal wall procedure associated with injury or harm in therapeutic use, unspecified approach
      PK80.4 Endocrine procedure associated with injury or harm in therapeutic use
        PK80.40 Endocrine procedure associated with injury or harm, open approach
        PK80.41 Endocrine procedure associated with injury or harm, percutaneous approach
        PK80.42 Endocrine procedure associated with injury or harm, endoscopic approach
        PK80.4Y Endocrine procedure associated with injury or harm in therapeutic use, other specified approach
        PK80.4Z Endocrine procedure associated with injury or harm in therapeutic use, unspecified approach
      PK80.5 Gynaecological or breast procedure associated with injury or harm in therapeutic use
        PK80.50 Gynaecological or breast procedure associated with injury or harm, open approach
        PK80.51 Gynaecological or breast procedure associated with injury or harm, percutaneous approach
        PK80.52 Gynaecological or breast procedure associated with injury or harm, endoscopic approach
        PK80.53 Gynaecological or breast procedure associated with injury or harm in therapeutic use, per orifice approach
        PK80.5Y Gynaecological or breast procedure associated with injury or harm in therapeutic use, other specified approach
        PK80.5Z Gynaecological or breast procedure associated with injury or harm in therapeutic use, unspecified approach
      PK80.6 Urological procedure associated with injury or harm in therapeutic use
        PK80.60 Urological procedure associated with injury or harm, open approach
        PK80.61 Urological procedure associated with injury or harm, percutaneous approach
        PK80.62 Urological procedure associated with injury or harm, endoscopic approach
        PK80.6Y Urological procedure associated with injury or harm, other specified approach
        PK80.6Z Urological procedure associated with injury or harm, unspecified approach
      PK80.7 Obstetric procedure associated with injury or harm in therapeutic use
        PK80.70 Caesarean section or other obstetric procedure associated with injury or harm, open approach
        PK80.71 Obstetric procedure associated with injury or harm, percutaneous approach
        PK80.72 Obstetric procedure associated with injury or harm, endoscopic approach
        PK80.73 Obstetric procedure associated with injury or harm in therapeutic use, per orifice approach
        PK80.7Y Caesarean section or other obstetric procedure associated with injury or harm, other specified approach
        PK80.7Z Caesarean section or other obstetric procedure associated with injury or harm, unspecified approach
      PK80.8 Musculoskeletal procedure associated with injury or harm in therapeutic use
        PK80.80 Musculoskeletal procedure associated with injury or harm, open approach
        PK80.81 Musculoskeletal procedure associated with injury or harm, percutaneous approach
        PK80.82 Musculoskeletal procedure associated with injury or harm, endoscopic approach
        PK80.8Y Musculoskeletal procedure associated with injury or harm in therapeutic use, other specified approach
        PK80.8Z Musculoskeletal procedure associated with injury or harm in therapeutic use, unspecified approach
      PK80.9 Vascular procedure associated with injury or harm in therapeutic use
        PK80.90 Vascular procedure associated with injury or harm, open approach
        PK80.91 Vascular procedure associated with injury or harm, percutaneous approach
        PK80.92 Vascular procedure associated with injury or harm, endoscopic approach
        PK80.9Y Vascular procedure associated with injury or harm, other specified approach
        PK80.9Z Vascular procedure associated with injury or harm, unspecified approach
      PK80.A Ear, nose, oral, or throat procedure associated with injury or harm in therapeutic use
        PK80.A0 Ear, nose, oral, or throat procedure associated with injury or harm, open approach
        PK80.A1 Ear, nose, oral, or throat procedure associated with injury or harm, percutaneous approach
        PK80.A2 Ear, nose, oral, or throat procedure associated with injury or harm, endoscopic approach
        PK80.AY Ear, nose, oral, or throat procedure associated with injury or harm in therapeutic use, other specified approach
        PK80.AZ Ear, nose, oral, or throat procedure associated with injury or harm in therapeutic use, unspecified approach
      PK80.B Dental procedure associated with injury or harm in therapeutic use
        PK80.B0 Dental procedure associated with injury or harm, open approach
        PK80.B1 Dental procedure associated with injury or harm, percutaneous approach
        PK80.B2 Dental procedure associated with injury or harm, endoscopic approach
        PK80.BY Dental procedure associated with injury or harm, other specified approach
        PK80.BZ Dental procedure associated with injury or harm, unspecified approach
      PK80.C Skin or integument procedure associated with injury or harm in therapeutic use
        PK80.C0 Skin or integument procedure associated with injury or harm, open approach
        PK80.C1 Skin or integument procedure associated with injury or harm, percutaneous approach
        PK80.C2 Skin or integument procedure associated with injury or harm, endoscopic approach
        PK80.CY Skin or integument procedure associated with injury or harm in therapeutic use, other specified approach
        PK80.CZ Skin or integument procedure associated with injury or harm in therapeutic use, unspecified approach
      PK80.D Ophthalmic procedure associated with injury or harm in therapeutic use
    PK81 Certain medical procedures associated with injury or harm in therapeutic use
      PK81.0 Ventilation associated with injury or harm in therapeutic use
      PK81.1 Extracorporeal life support procedure associated with injury or harm in therapeutic use
      PK81.2 Aspiration or drainage of body cavity or fluid collection associated with injury or harm in therapeutic use
      PK81.3 Acupuncture or related therapies associated with injury or harm in therapeutic use
        PK81.30 Acupuncture cupping associated with injury or harm in therapeutic use
        PK81.3Y Other specified acupuncture or related therapies associated with injury or harm in therapeutic use
        PK81.3Z Acupuncture or related therapies associated with injury or harm in therapeutic use, unspecified
      PK81.4 Bone marrow aspiration or biopsy associated with injury or harm in therapeutic use
      PK81.5 Biopsy procedure, not elsewhere classified, associated with injury or harm in therapeutic use
      PK81.6 Dialysis associated with injury or harm in therapeutic use
